4 reactions in ModelSEED biochemistry, ordered through shared intermediates.

1. glucosyl-oleandomycin-exporting ATPase (rxn18782): H2O [inside] + ATP [inside] + glucosyl-oleandomycin [inside] => ADP [inside] + Phosphate [inside] + H+ [inside] + glucosyl-oleandomycin [outside]. EC 3.6.3.-, 3.6.3.44, 7.6.2.2; dG'0 -6.3 +/- 0.1 kcal/mol (eQuilibrator)
2. glucosyl-oleandomycin glucohydrolase (rxn23250): H2O + glucosyl-oleandomycin <=> beta-D-Glucose + Romicil. EC 3.2.1.-; dG'0 -3.1 +/- 0.5 kcal/mol (eQuilibrator)
3. oleandomycin glucosyltranferase (rxn23249): UDP-glucose + Romicil <=> UDP + H+ + glucosyl-oleandomycin. EC 2.4.1.-; dG'0 -1.4 +/- 0.6 kcal/mol (eQuilibrator)
4. unnamed reaction (rxn48516): H2O + glucosyl-oleandomycin => D-Glucose + Romicil. dG'0 -3.2 +/- 0.4 kcal/mol (eQuilibrator)

The MetaCyc pathway above is oleandomycin activation/inactivation.
Classes: Interconversions; Activation/Inactivation/Interconversion